Reaction: Nicotinamide hypoxanthine dinucleotide phosphate + H2O = IDPribose 2'-phosphate + nicotinamide
Not balanced or not checked.

The same reaction in each source database:
- SABIO-RK: H2O + Nicotinamide hypoxanthine dinucleotide phosphate = Nicotinamide + IDPribose 2'-phosphate

Names: ADP-ribosyl cyclase/cyclic ADP-ribose hydrolase
EC numbers: 3.2.2.6 (ADP-ribosyl cyclase/cyclic ADP-ribose hydrolase)
Source identifiers: SABIO-RK 11302
MetaNetX MNXR130397
